Pcdha6 (MGI:MGI:1298367)
Organism: Mus musculus
Type: Gene Ontology causal activity model

Other statements:
- Pcdha6 (located in membrane) [PMID 15347688]